Organism: Mus musculus

Receptors in cell-cell communication lists:
- Cd47 (Leukocyte surface antigen CD47): listed by CellChatDB v2, ConnectomeDB2025; SIRP signalling; cell-cell contact; inferred from the human pair; PMID 15294972

Ligand: Sirpb1a